Left side:
- 4-hydroxyphenylacetonitrile [(4-hydroxyphenyl)acetonitrile]: CHEBI:16667; formula C8H7NO, charge 0; SMILES N#CCc1ccc(O)cc1
- reduced [NADPH--hemoprotein reductase]: GENERIC:11964; reactive part FMNH2 (CHEBI:57618)
- O2 [dioxygen]: CHEBI:15379; formula O2, charge 0; SMILES O=O
Right side:
- (S)-4-hydroxymandelonitrile: CHEBI:16660; formula C8H7NO2, charge 0; SMILES N#C[C@@H](O)c1ccc(O)cc1
- oxidized [NADPH--hemoprotein reductase]: GENERIC:11965; reactive part FMN (CHEBI:58210)
- H2O [water]: CHEBI:15377; formula H2O, charge 0; SMILES O
- H(+) [hydron]: CHEBI:15378; formula H, charge 1; SMILES [H+]
Reaction SMILES (left to right): N#CCC1=CC=C(O)C=C1.CC1=C(C)C=C2C(=C1)NC1=C(NC(=O)NC1=O)N2C[C@H](O)[C@H](O)[C@H](O)COP(=O)([O-])[O-].O=O>>N#C[C@@H](O)C1=CC=C(O)C=C1.CC1=C(C)C=C2C(=C1)/N=C1/C(=O)[N-]C(=O)N=C1N2C[C@H](O)[C@H](O)[C@H](O)COP(=O)([O-])[O-].[H]O[H].[H+]
Status: approved, chemically balanced.

Enzymes curated in Swiss-Prot (1 proteins, 1 organisms):
- Sorghum bicolor (Sorghum) (Sorghum vulgare): CYP71E1, 4-hydroxyphenylacetaldehyde oxime monooxygenase (O48958; physiological direction left-to-right; curator inference; PMID:26361733)

Literature: PMID:15665094, PMID:12114576, PMID:26361733

These participants make up RHEA:50732: 4-hydroxyphenylacetonitrile + reduced [NADPH--hemoprotein reductase] + O2 = (S)-4-hydroxymandelonitrile + oxidized [NADPH--hemoprotein reductase] + H2O + H(+)
Gene Ontology function: GO:0047085 hydroxyphenylacetonitrile 2-monooxygenase activity
Cross-references: MetaCyc 1.14.13.42-RXN; KEGG R02708
Comment: RHEA:50732 part of RHEA:18401
